The Phenylalanine-based Peptide Cation Channel (PAP-CCh) Family (TC 1.D.211)

Transporter Classification Database family. Class 1: Channels/Pores; subclass 1.D: Non-Ribosomally Synthesized Channels.

The Phenylalanine-based Peptide Cation Channel (PAP-CCh) Family Macrocycle 55 has 6 phenylalanine-based peptide chains that help it insert into the membrane (see the figure below; Xin et al. 2017). The peptides terminate with carboxyl groups that presumably sit at the channel's portals. The macrocycle features three amino groups pointing toward the channel interior. Based on I/V measurements in planar bilayers, the authors established that macrocycle 55 is a cation-selective ion channel. Schematic for the ion channel formed by macrocycle 55 in lipid bilayer. The channel becomes a better anion transporter at acidic pH, consistent with protonation of the internal amino groups.

Reproduced from ref. 59. Copyright 2017, Royal Society of Chemistry.

The authors hypothesised that because of the ionisable carboxyl and amino groups that pH should influence the channel's ion selectivity. This was the case, as the K+/Cl− selectivity of channel 55 decreased from 7.4 at pH 10, to 3.7 at pH 7, to 2.3 at pH 4. The authors reasoned that at pH 10.0, anionic carboxylates at the channel's mouth attract K+ but reject Cl−. As the solution becomes more acidic, protonation of carboxylates and the inward-pointing amines increase the channel's affinity for Cl−. This research shows how ion selectivity can be tuned by using chemical synthesis to functionalise the interior of a conducting channel (Davis et al. 2020).